N-(2-hydroxybenzyl)glycine
Homo sapiens, Comparative Toxicogenomics Database, MeSH C403765

Interactions in context:
- [Cobalt binds to dipyrido(3,2-a-2',3'-c)phenazine binds to N-(2-hydroxybenzyl)glycine analog] inhibits the reaction [TSHB protein results in increased abundance of Cyclic AMP] (PMID 21072367)
- [Cobalt binds to dipyrido(3,2-a-2',3'-c)phenazine binds to N-(2-hydroxybenzyl)glycine analog] which binds to and affects the localization of and results in increased cleavage of TSHR protein (PMID 21072367)
- TSHR protein results in increased susceptibility to [Cobalt binds to dipyrido(3,2-a-2',3'-c)phenazine binds to N-(2-hydroxybenzyl)glycine analog] (PMID 21072367)

Effects on cell and tissue processes:
- [Cobalt binds to dipyrido(3,2-a-2',3'-c)phenazine binds to N-(2-hydroxybenzyl)glycine analog] which results in increased positive regulation of cell death, in HEK293 Cells (PMID 21072367)
- [Cobalt binds to dipyrido(3,2-a-2',3'-c)phenazine binds to N-(2-hydroxybenzyl)glycine analog] which results in increased positive regulation of cell death, in HeLa Cells (PMID 21072367)
- TSHR protein promotes the reaction [[Cobalt binds to dipyrido(3,2-a-2',3'-c)phenazine binds to N-(2-hydroxybenzyl)glycine analog] which results in increased positive regulation of cell death], in HEK293 Cells (PMID 21072367)
